Caption: In cells expressing CDUPRT, 5-FC is transported into the cell where it is converted into 5-FU by the CD component of CDUPRT. UPRT subsequently converts 5-FU into FUMP which is further processed into FdUMP and FUTP which inhibit DNA synthesis and RNA function respectively, leading to apoptosis. Endogenous DPD degrades 5-FU into non-toxic β-Alanine, which ultimately becomes the rate-limiting step in the conversion of 5-FU to its toxic metabolites. In cells that do not express CDUPRT, 5-FU toxicity is mediated by direct conversion to FdUMP via TK, leading to inhibition of DNA synthesis and apoptosis. In the absence of CDUPRT, 5-FC cannot be converted to 5-FU and may result in the inhibition of cell proliferation or cytotoxicity through an unknown mechanism. Thickness of arrows is reflective of the predominating pathway or effect. Abbreviation: CDUPRT; cytosine deaminase::uracil phosphoribosyltransferase, CD; cytosine deaminase, FUMP; 5-fluorouridine monophosphate, FdUMP; 5-fluorodeoxyuridine monophosphate, FUTP; 5-fluorouridine triphosphate, DPD; dihydropyrimidine dehydrogenase.
Paper: Luciferase-based reporting of suicide gene activity in murine mesenchymal stem cells. Dario Gerace, et al. PLoS One. 2019;14(7):e0220013. PMC6638968, F4
Pathway figure: Luciferase-based reporting of suicide gene activity in murine mesenchymal stem cells
